Reactions and enzymes of one metabolic pathway
1. uroporphyrinogen III = coproporphyrinogen III + 4 CO2
   enzyme: uroporphyrinogen decarboxylase (EC 4.1.1.37) [Homo sapiens UROD; Mus musculus Urod; Saccharomyces cerevisiae S288C HEM12; Escherichia coli K-12 hemE; Arabidopsis thaliana HEME1, HEME2; Bacillus subtilis subsp. subtilis str. 168 hemE]
   note: natural substrates
   ids: KEGG R03197; MetaCyc UROGENDECARBOX-RXN; BRENDA BR296
2. protoheme + 2 H+ = protoporphyrin + Fe2+
   enzyme: protoporphyrin ferrochelatase (EC 4.98.1.1) [Homo sapiens FECH; Mus musculus Fech; Saccharomyces cerevisiae S288C HEM15; Escherichia coli K-12 efeB, hemH; Arabidopsis thaliana FC1, FC2; Bacillus subtilis subsp. subtilis str. 168 efeB]; protoporphyrin ferrochelatase (EC 4.99.1.1); coproporphyrin ferrochelatase (EC 4.99.1.9) [Bacillus subtilis subsp. subtilis str. 168 cpfC]
   note: natural substrates
   ids: KEGG R00310; MetaCyc PROTOHEMEFERROCHELAT-RXN; SABIO-RK 802; BRENDA BR3454
3. protoporphyrinogen IX + 3 O2 = protoporphyrin IX + 3 H2O2
   enzyme: protoporphyrinogen oxidase (EC 1.3.3.4) [Homo sapiens PPOX; Mus musculus Ppox; Saccharomyces cerevisiae S288C HEM14; Arabidopsis thaliana PPOX2, PPOX1]
   note: multi-step reaction; natural substrates, multi-step reaction
   ids: KEGG R03222; MetaCyc PROTOPORGENOXI-RXN; SABIO-RK 12850; BRENDA BR36840
4. coproporphyrinogen III + O2 + 2 H+ = protoporphyrinogen-IX + 2 CO2 + 2 H2O
   enzyme: coproporphyrinogen oxidase (EC 1.3.3.3) [Homo sapiens CPOX; Mus musculus Cpox; Saccharomyces cerevisiae S288C HEM13; Escherichia coli K-12 hemF; Arabidopsis thaliana CPX1, CPX2]
   note: multi-step reaction; natural substrates, multi-step reaction
   ids: KEGG R03220; MetaCyc RXN0-1461; BRENDA BR36839
Gene names in square brackets are Swiss-Prot proteins with that EC number.

Pathway: heme b biosynthesis I (aerobic) (MetaCyc pathway; reactions matched in BKMS-react)